Organism: Homo sapiens
Source: CollecTRI2
Regulator class: candidate transcription cofactor
Content: signed links from curated resources and from text mining of abstracts (ExTRI2); counts in brackets are statements of an increase or a decrease

Activated targets (1):
- POLI (DNA polymerase iota): ExTRI2; PMID 21921198, 9811537

Repressed targets (3):
- MYC (MYC proto-oncogene, bHLH transcription factor): ExTRI2; PMID 38169774
- RAF1 (Raf-1 proto-oncogene, serine/threonine kinase): ExTRI2; PMID 17283530
- TP53 (tumor protein p53): ExTRI2; PMID 37645431

Regulator: TAF1B (TATA-box binding protein associated factor, RNA polymerase I subunit B)
